DDT
Halichoerus grypus, Comparative Toxicogenomics Database, MeSH D003634

DDT results in increased expression of protein:
- CYP1A (PMID 12469777)
